A compound

[Properties]
- Formula: C9H11NO
- Exact mass: 149.0841
- Mol weight: 149.19

[Reactions]
- L-Homophenylalanine + 2 Oxygen + 2 NADPH + 2 H+ <=> this compound + 2 NADP+ + CO2 + 3 H2O (R08655, EC 1.14.13.-)

[Pathways]
- 2-Oxocarboxylic acid metabolism (map01210)

Name of this compound: 3-Phenylpropionaldoxim
KEGG compound C17236

[Cross-references]
- PubChem: 96023644
- ChEBI: 80978
- J-GLOBAL: J372.443C
